Gluconeogenesis in Vibrio vulnificus (strain YJ016)

Class: Carbohydrate biosynthesis

Member: Fructose-1,6-bisphosphatase class 1, gene fbp (VV0434), UniProt Q7MPD0, EC 3.1.3.11
  beta-D-fructose 1,6-bisphosphate + H2O = beta-D-fructose 6-phosphate + phosphate [RHEA:11064]
  Cofactors: Mg(2+)
  Location: Cytoplasm
  Evidence for the pathway: by sequence model
Member: Phosphoenolpyruvate carboxykinase (ATP), gene pckA (VV0207), UniProt Q7MQ03, EC 4.1.1.49
  oxaloacetate + ATP = phosphoenolpyruvate + ADP + CO2 [RHEA:18617]
  Cofactors: Mn(2+)
  Location: Cytoplasm
  Evidence for the pathway: by sequence model
Member: Glucose-6-phosphate isomerase, gene pgi (VV2975), UniProt Q7MH97, EC 5.3.1.9
  alpha-D-glucose 6-phosphate = beta-D-fructose 6-phosphate [RHEA:11816]
  Location: Cytoplasm
  Function: Catalyzes the reversible isomerization of glucose-6-phosphate to fructose-6-phosphate.
  Evidence for the pathway: by sequence model
Member: Triosephosphate isomerase, gene tpiA (VV3025), UniProt Q7MH47, EC 5.3.1.1
  D-glyceraldehyde 3-phosphate = dihydroxyacetone phosphate [RHEA:18585]
  Location: Cytoplasm
  Function: Involved in the gluconeogenesis. Catalyzes stereospecifically the conversion of dihydroxyacetone phosphate (DHAP) to D-glyceraldehyde-3-phosphate (G3P).
  Evidence for the pathway: by sequence model
